Tricuspid atresia
KEGG disease H01785
Category: Congenital malformation

Tricuspid atresia is the third most common cyanotic congenital heart defect. It consists of complete lack of tricuspid valve formation, with no connection between the right atrium and the right ventricle. Severe cyanosis associated with diminished pulmonary blood flow is a prominent feature in tricuspid atresia. The malformation brings about high morbidity and mortality, thus requiring the utilization of an adequate surgical technique for its correction. The genetic mechanism responsible of tricuspid atresia is still obscure. However, animal models have suggested a role of cardiogenic Zfpm2/Fog2 and Hey2 genes in the pathogenesis.

[Drugs]
Alprostadil

[Classification]
Human diseases in ICD-11 classification > 20 Developmental anomalies > Structural developmental anomalies primarily affecting one body system > Structural developmental anomalies of the circulatory system > Structural developmental anomaly of heart or great vessels > LA89  Functionally univentricular heart

[Cross-references]
ICD-11: LA89.1
MeSH: D018785
OMIM: 605067

[References]
Mastalir ET et al. Late clinical outcomes of the fontan operation in patients with tricuspid atresia. Arq Bras Cardiol 79:56-60 (2002) doi:10.1590/S0066-782X2002001000006
Steinhorn RH. Evaluation and management of the cyanotic neonate. Clin Pediatr Emerg Med 9:169-175 (2008) doi:10.1016/j.cpem.2008.06.006
Sarkozy A et al. ZFPM2/FOG2 and HEY2 genes analysis in nonsyndromic tricuspid atresia. Am J Med Genet A 133A:68-70 (2005) doi:10.1002/ajmg.a.30534
Guleserian KJ et al. Bilateral pulmonary artery banding for resuscitation in high-risk, single-ventricle neonates and infants: a single-center experience. J Thorac Cardiovasc Surg 145:206-13; discussion 213-4 (2013) doi:10.1016/j.jtcvs.2012.09.063
